Category: MHC-II
Organism: Homo sapiens
Source: CellChatDB complex, pathway

Members (15):
1. CD4, HLA-DMA, HLA-DMB, HLA-DOA, HLA-DOB, HLA-DPA1, HLA-DPB1, HLA-DQA1, HLA-DQA2, HLA-DQB1, HLA-DRA, HLA-DRB1, HLA-DRB3, HLA-DRB4, HLA-DRB5